mcoln1a (ZFIN:ZDB-GENE-040426-2704)
GO-CAM causal activity model. Organism: Danio rerio.

Annotated activities:
- mcoln1a acts causally upstream of or within retina homeostasis [genetic interaction: PMID 28449103]
- mcoln1a acts causally upstream of or within neuromast hair cell development [genetic interaction: PMID 28449103]
- mcoln1a acts causally upstream of or within autophagy [genetic interaction: PMID 28449103]
- mcoln1a acts causally upstream of or within regulation of late endosome to lysosome transport [mutant phenotype: PMID 30897512]
Other statements:
- mcoln1a (located in late endosome) [direct assay: PMID 23585356]
- mcoln1a (located in lysosome) [direct assay: PMID 23585356]